NAGK (Homo sapiens): relations recorded in PhosphoSitePlus

NAGK has its phosphorylation controlled by AURKB [PMID 18234856, 18669648, 19664994, 19690332, 19764811, 20058876 and 28 more]; CDK1 [PMID 18234856, 18669648, 19664994, 19690332, 19764811, 20058876 and 28 more].